Enhanced PIEZO1 mechanical responsiveness provides a molecular switch for subsequent EV release and prothrombotic pathway initiation in cancer cells
Mechanobiology of cancer-associated thrombosis: from molecular mechanisms to therapeutic innovation. Zilin Tonya Wang, et al. J Nanobiotechnology. 2026;24(NA). PMC13227722, F6

Enhanced PIEZO1 mechanical responsiveness provides a molecular switch for subsequent EV release and prothrombotic pathway initiation in cancer cells. (a) In cancer cells, abnormally activated PIEZO1 mediates calcium influx under mechanical stimulation and activates the downstream the endosomal sorting complex required for transport (ESCRT) pathway to promote exosome release: Ca²⁺ binds to ALG-2/Alix proteins, inducing their oligomerization and recruitment to the endosomal membrane, which facilitates endosomal budding to form multivesicular bodies (MVBs). After MVBs fuse with the cell membrane, exosomes enriched in TF and PS are released [108–112]. (b) Ca²⁺ activates phospholipase C (PLC), which hydrolyzes PIP₂ into IP₃ and DAG; DAG activates PKC, promoting actin cytoskeleton rearrangement to drive the cell membrane to protrude outward and shed as PS-rich microvesicles [113–115]. (c) Ca²⁺ overload in cancer cells induces cytochrome c (Cyt c) release and Caspase-3 activation, which further initiates cell apoptosis through the mitochondrial apoptotic pathway and leads to apoptotic body formation. The externalized PS on the surface of apoptotic bodies can directly activate the coagulation cascade, regulate coagulation cell function, and ultimately mediate thrombosis. Meanwhile, the carried DNA fragments and active caspase-3 fragments can activate neutrophils to release NETs, which “trap” apoptotic bodies, platelets, and coagulation factors to form NETs-apoptotic body-coagulation factor complexes, enhancing thrombus stability [116–118]. Created with BioRender.com

Possible Homo sapiens genes, matched automatically to the figure's text: PIEZO1, TF, ALG2, APAF1
